nucleolar complex protein 3
KEGG ortholog K14834
Symbol: NOC3

Functional classification
KEGG Orthology (KO) > Brite Hierarchies > Protein families: genetic information processing > Ribosome biogenesis
Ribosome biogenesis > Eukaryotic type > Pre-60S particles > Other pre-60S particles

Genes in model organisms
Homo sapiens (human): NOC3L
Mus musculus (house mouse): Noc3l
Drosophila melanogaster (fruit fly): Noc3
Caenorhabditis elegans (nematode): C37H5.5
Saccharomyces cerevisiae (budding yeast): NOC3
Arabidopsis thaliana (thale cress): AT1G79150
Rattus norvegicus (rat): Noc3l
Danio rerio (zebrafish): noc3l
Schizosaccharomyces pombe (fission yeast): noc3
Oryza sativa japonica (Japanese rice): 4341106

References
Milkereit P et al. Maturation and intranuclear transport of pre-ribosomes requires Noc proteins. Cell 105:499-509 (2001) doi:10.1016/S0092-8674(01)00358-0
